ADCY3 (Homo sapiens): relations recorded in Recon X
Pathway Commons derived these pairs by rule from the database's reactions. Any PMIDs belong to those reactions, and may not test the pair.

ADCY3 catalyses a step that follows the step catalysed by NME1 [PMID 1427768, 7860067, 7959689, 8076676, 10481931, 11299302 and 7 more]; NME1-NME2 [PMID 1427768, 7860067, 7959689, 8076676, 10481931, 11299302 and 7 more]; NME2 [PMID 1427768, 7860067, 7959689, 8076676, 10481931, 11299302 and 7 more]; NME3 [PMID 1427768, 7860067, 7959689, 8076676, 10481931, 11299302 and 7 more]; NME4 [PMID 1427768, 7860067, 7959689, 8076676, 10481931, 11299302 and 7 more]; NME5 [PMID 1427768, 7860067, 7959689, 8076676, 10481931, 11299302 and 7 more]; NME6 [PMID 1427768, 7860067, 7959689, 8076676, 10481931, 11299302 and 7 more]; NME7 [PMID 1427768, 7860067, 7959689, 8076676, 10481931, 11299302 and 7 more]; NUDT2 [PMID 1427768, 7767787, 7860067, 7959689, 8076676, 9479504 and 9 more]; PKLR [PMID 1427768, 1677768, 1896471, 2001286, 2040271, 2114169 and 41 more]; PKM [PMID 1427768, 1677768, 1854723, 1896471, 2001286, 2040271 and 42 more]; SGPL1 [PMID 1459, 1427768, 7860067, 7959689, 8076676, 8132483 and 11 more]; SLC25A19 [PMID 1427768, 7860067, 7959689, 8076676, 10481931, 11226231 and 8 more]; SLC25A4 [PMID 1427768, 1677768, 2001286, 2114169, 2648994, 3104109 and 40 more]; TMEM54 [PMID 1427768, 7860067, 7959689, 8076676, 10481931, 11299302 and 7 more].
ADCY3 catalyses a step that precedes the step catalysed by ABCC4 [PMID 1427768, 7860067, 7959689, 8076676, 10481931, 11299302 and 12 more]; PDE10A [PMID 1427768, 1677768, 2001286, 2114169, 3104109, 6328915 and 61 more]; PDE11A [PMID 1427768, 1677768, 2001286, 2114169, 3104109, 6328915 and 61 more]; PDE1B [PMID 1427768, 1677768, 2001286, 2114169, 3104109, 6328915 and 61 more]; PDE1C [PMID 1427768, 1677768, 2001286, 2114169, 3104109, 6328915 and 61 more]; PDE3A [PMID 1427768, 1677768, 2001286, 2114169, 3104109, 6328915 and 61 more]; PDE4A [PMID 1427768, 1677768, 2001286, 2114169, 3104109, 6328915 and 61 more]; PDE4B [PMID 1427768, 1677768, 2001286, 2114169, 3104109, 6328915 and 61 more]; PDE4D [PMID 1427768, 1677768, 2001286, 2114169, 3104109, 6328915 and 61 more]; PDE7B [PMID 1427768, 1677768, 2001286, 2114169, 3104109, 6328915 and 61 more]; PDE8B [PMID 1427768, 1677768, 2001286, 2114169, 3104109, 6328915 and 61 more].
ADCY3 controls consumption of ATP(4-) [PMID 1427768, 1677768, 2001286, 2114169, 3104109, 6328915 and 33 more].
ADCY3 controls production of 3',5'-cyclic AMP(1-) [PMID 1427768, 1677768, 2001286, 2114169, 3104109, 6328915 and 33 more].